Pathway figure: Structure and function of PvHPPK–DHPS
Paper: Structure of 6-hydroxymethyl-7,8-dihydropterin pyrophosphokinase–dihydropteroate synthase from Plasmodium vivax sheds light on drug resistance. Manickam Yogavel, et al. J Biol Chem. 2018 Sep 28;293(39):14962-14972. PMC6166723, Figure 1

Caption: Structure and function of PvHPPK–DHPS. A, the domain architecture of Pv and Pf HPPK–DHPSs (717 and 706 residues, respectively) with marked domain boundaries of HPPK and DHPS in orange and blue, respectively. The red lines are regions that fall outside annotated domain boundaries. B, HPPK domain catalyzes the transfer of pyrophosphate from ATP to DHP, resulting in the product DHPPP. DHPPP is then converted to 7,8-dihydropteroate by DHPS using pABA and DHPPP. SDX inhibits DHPS via mimicry of pABA where it results in formation of an adduct that is deleterious to the downstream folate synthesis pathway. The dotted red line indicates termination of the pathway.
